Zic5 (MGI:MGI:1929518)
GO-CAM causal activity model. Organism: Mus musculus.

Annotated activities:
- Zic5 has DNA binding [direct assay: PMID 15465018]
- Zic5 has RNA polymerase II transcription regulatory region sequence-specific DNA binding [direct assay: PMID 18298960]
- Zic5 acts causally upstream of or within cell differentiation (occurs in facial neural crest; results in acquisition of features of migratory cranial neural crest cell) [mutant phenotype: PMID 15136147]
- Zic5 acts causally upstream of or within forebrain development (results in development of diencephalon floor plate) [mutant phenotype: PMID 15736266]
- Zic5 acts causally upstream of or within neural tube closure [mutant phenotype: PMID 15136147]
- Zic5 acts causally upstream of or within forebrain development (results in development of choroid invagination) [mutant phenotype: PMID 15736266]
Other statements:
- Zic5 (located in nucleus) [direct assay: PMID 15465018]